Reaction: S-(4-methylthiobutylthiohydroximoyl)-L-cysteine 4-methylthiobutylthiohydroximate-lyase (deaminating; pyruvate-forming)
KEGG reaction R08667

## Equation
S-(4-Methylthiobutylthiohydroximoyl)-L-cysteine + H2O <=> 4-Methylthiobutylthiohydroximate + Pyruvate + Ammonia

## Compounds
H2O (C00001, H2O)
Ammonia (C00014, NH3)
Pyruvate (C00022, C3H4O3)
S-(4-Methylthiobutylthiohydroximoyl)-L-cysteine (C17242, C8H16N2O3S2)
4-Methylthiobutylthiohydroximate (C17243, C5H11NOS2)

## Substrate-product pairs
Pyruvate / S-(4-Methylthiobutylthiohydroximoyl)-L-cysteine (RC00488)
S-(4-Methylthiobutylthiohydroximoyl)-L-cysteine / 4-Methylthiobutylthiohydroximate (RC02265)

## Pathways
Glucosinolate biosynthesis (map00966)
Biosynthesis of secondary metabolites (map01110)
2-Oxocarboxylic acid metabolism (map01210)

## Enzymes
(EC 4.4.1.-)

## Orthologs
S-alkyl-thiohydroximate lyase SUR1 (SUR1, RTY, K11819): Arabidopsis SUR1
